Limonene and pinene degradation (pathway)

ModelSEED model template for human. Each reaction is followed by the functional roles that bring it into a model.

H2O + Perillyl-CoA <=> 2-Hydroxy-4-isopropenylcyclohexane-1-carboxyl-CoA (rxn04237; conditional)
H2O + 4-Isopropenyl-2-oxy-cyclohexanecarboxyl-CoA <=> H+ + 3-Isopropenylpimelyl-CoA (rxn04238; conditional)
H2O + NAD + cis-2-Methyl-5-isopropylhexa-2,5-dienal <=> NADH + 2 H+ + cis-2-Methyl-5-isopropylhexa-2,5-dienoic acid (rxn04270; conditional)
ATP + CoA + cis-2-Methyl-5-isopropylhexa-2,5-dienoic acid <=> PPi + AMP + cis-2-Methyl-5-isopropylhexa-2,5-dienoyl-CoA (rxn11668; conditional)
H2O + cis-2-Methyl-5-isopropylhexa-2,5-dienoyl-CoA <=> 3-Hydroxy-2,6-dimethyl-5-methylene-heptanoyl-CoA (rxn04274; conditional)
NAD + 3-Hydroxy-2,6-dimethyl-5-methylene-heptanoyl-CoA <=> NADH + H+ + 2,6-Dimethyl-5-methylene-3-oxo-heptanoyl-CoA (rxn04276; gapfilling)
CoA + 2,6-Dimethyl-5-methylene-3-oxo-heptanoyl-CoA <=> Propionyl-CoA + 3-Isopropylbut-3-enoyl-CoA (rxn04277; conditional)
H2O + 3-Isopropylbut-3-enoyl-CoA <=> CoA + H+ + 3-Isopropylbut-3-enoic acid (rxn04278; conditional)
H2O + NAD + trans-2-Methyl-5-isopropylhexa-2,5-dienal <=> NADH + 2 H+ + trans-2-Methyl-5-isopropylhexa-2,5-dienoic acid (rxn04271; conditional)
ATP + CoA + trans-2-Methyl-5-isopropylhexa-2,5-dienoic acid <=> PPi + AMP + trans-2-Methyl-5-isopropylhexa-2,5-dienoyl-CoA (rxn11669; conditional)
H2O + trans-2-Methyl-5-isopropylhexa-2,5-dienoyl-CoA <=> 3-Hydroxy-2,6-dimethyl-5-methylene-heptanoyl-CoA (rxn04275; conditional)
(4S)-7-Hydroxy-4-isopropenyl-7-methyl-2-oxo-oxepanone => H+ + (3S)-3-Isopropenyl-6-oxoheptanoate (rxn16228; gapfilling)
(4R)-7-Hydroxy-4-isopropenyl-7-methyl-2-oxo-oxepanone => H+ + (3R)-3-Isopropenyl-6-oxoheptanoate (rxn16229; gapfilling)